GRIK2 (Homo sapiens): relations recorded in PhosphoSitePlus

GRIK2 has its phosphorylation controlled by PRKCA [PMID 22522402, 37868810]; SRC [PMID 25201974].